cobaltous chloride (part 3 of 6)
Homo sapiens, Comparative Toxicogenomics Database, MeSH C018021

- [cobaltous chloride results in increased expression of EPAS1 protein] which results in decreased expression of HIF1A protein (PMID 25805230)
- [cobaltous chloride results in increased expression of HIF1A protein] which results in decreased expression of EPAS1 protein (PMID 25805230)
- Cycloheximide inhibits the reaction [cobaltous chloride results in increased expression of EPAS1 protein] (PMID 23958427)
- EPAS1 protein results in increased susceptibility to cobaltous chloride (PMID 25805230)
- [EPAS1 protein results in increased susceptibility to cobaltous chloride] which results in increased expression of NANOG mRNA (PMID 25805230)
- [EPAS1 protein results in increased susceptibility to cobaltous chloride] which results in increased expression of POU5F1 mRNA (PMID 25805230)
- [EPAS1 protein results in increased susceptibility to cobaltous chloride] which results in increased expression of PROM1 mRNA (PMID 25805230)
- [EPAS1 protein results in increased susceptibility to cobaltous chloride] which results in increased expression of SOX2 mRNA (PMID 25805230)
- Glutathione inhibits the reaction [cobaltous chloride results in increased expression of EPAS1 protein] (PMID 23958427)
- Indican inhibits the reaction [cobaltous chloride affects the localization of EPAS1 protein] (PMID 21863063)
- YES1 mutant form inhibits the reaction [cobaltous chloride results in increased expression of EPAS1 protein] (PMID 24790010)
- Cadmium Chloride inhibits the reaction [cobaltous chloride results in increased expression of EPO mRNA] (PMID 11090055)
- Cadmium Chloride inhibits the reaction [cobaltous chloride results in increased expression of EPO protein] (PMID 11090055)
- Cisplatin inhibits the reaction [cobaltous chloride results in increased expression of EPO mRNA] (PMID 11090055)
- Cisplatin inhibits the reaction [cobaltous chloride results in increased expression of EPO protein] (PMID 11090055)
- cobaltous chloride inhibits the reaction [Oxygen deficiency results in increased expression of EPO mRNA] (PMID 23958427)
- cobaltous chloride promotes the reaction [HIF1A protein results in increased expression of EPO mRNA] (PMID 19128456)
- EPO protein inhibits the reaction [cobaltous chloride results in increased expression of PCNA protein] (PMID 23384249)
- HIF1A protein promotes the reaction [cobaltous chloride results in increased expression of EPO mRNA] (PMID 23065176)
- HIPK2 protein inhibits the reaction [cobaltous chloride promotes the reaction [HIF1A protein results in increased expression of EPO mRNA]] (PMID 19128456)
- Indican inhibits the reaction [cobaltous chloride results in increased expression of EPO mRNA] (PMID 21863063)
- Mercuric Chloride inhibits the reaction [cobaltous chloride results in increased expression of EPO mRNA] (PMID 11090055)
- Mercuric Chloride inhibits the reaction [cobaltous chloride results in increased expression of EPO protein] (PMID 11090055)
- zinc chloride inhibits the reaction [cobaltous chloride results in increased expression of EPO protein] (PMID 11090055)
- [cadmium sulfate co-treated with cobaltous chloride co-treated with lead chloride] results in increased expression of ERG28 mRNA (PMID 18654764)
- cobaltous chloride binds to and results in increased activity of ESR1 protein (PMID 12746304)
- cobaltous chloride inhibits the reaction [Estradiol binds to ESR1 protein] (PMID 12746304)
- cobaltous chloride promotes the reaction [Estradiol results in decreased expression of ESR1 mRNA] (PMID 12746304)
- cobaltous chloride promotes the reaction [Estradiol results in decreased expression of ESR1 protein] (PMID 12746304)
- ESR1 protein affects the susceptibility to cobaltous chloride (PMID 12746304)
- Estradiol promotes the reaction [cobaltous chloride results in decreased expression of ESR1 mRNA] (PMID 12746304)
- Estradiol promotes the reaction [cobaltous chloride results in decreased expression of ESR1 protein] (PMID 12746304)
- [cadmium sulfate co-treated with cobaltous chloride co-treated with lead chloride] results in increased expression of EXOC5 mRNA (PMID 18654764)
- [cadmium sulfate co-treated with cobaltous chloride co-treated with lead chloride] results in increased expression of F2R mRNA (PMID 18654764)
- zinc chloride inhibits the reaction [cobaltous chloride results in increased expression of FAM162A mRNA] (PMID 22202117)
- Acetylcysteine inhibits the reaction [cobaltous chloride results in decreased expression of FGF21 mRNA] (PMID 22917661)
- Acetylcysteine inhibits the reaction [cobaltous chloride results in decreased secretion of FGF21 protein] (PMID 22917661)
- cobaltous chloride results in decreased expression of and results in decreased stability of FGF21 mRNA (PMID 22917661)
- Edaravone inhibits the reaction [cobaltous chloride results in increased expression of FLT1 mRNA] (PMID 24840734)
- Edaravone inhibits the reaction [cobaltous chloride results in increased expression of FLT1 protein] (PMID 24840734)
- tetraethylenepentamine inhibits the reaction [cobaltous chloride results in increased expression of FN1 mRNA] (PMID 26174737)
- tetraethylenepentamine inhibits the reaction [cobaltous chloride results in increased expression of FN1 protein] (PMID 26174737)
- zinc chloride inhibits the reaction [cobaltous chloride results in increased expression of FOS mRNA] (PMID 22202117)
- [Chromium Alloys co-treated with cobaltous chloride] results in increased expression of GADD45A mRNA (PMID 25281833)
- tetraethylenepentamine inhibits the reaction [cobaltous chloride results in increased expression of GAPDH mRNA] (PMID 25100165)
- [cadmium sulfate co-treated with cobaltous chloride co-treated with lead chloride] results in decreased expression of GAS1 mRNA (PMID 18654764)
- zinc chloride inhibits the reaction [cobaltous chloride results in increased expression of GBE1 mRNA] (PMID 22202117)
- [cadmium sulfate co-treated with cobaltous chloride co-treated with lead chloride] results in increased expression of GCLC mRNA (PMID 18654764)
- KEAP1 protein inhibits the reaction [cobaltous chloride results in increased expression of GCLC mRNA] (PMID 29966676)
- NFE2L2 protein promotes the reaction [cobaltous chloride results in increased expression of GCLC mRNA] (PMID 29966676)
- KEAP1 protein inhibits the reaction [cobaltous chloride results in increased expression of GCLM mRNA] (PMID 29966676)
- NFE2L2 protein promotes the reaction [cobaltous chloride results in increased expression of GCLM mRNA] (PMID 29966676)
- [cobaltous chloride co-treated with pralsetinib] results in increased expression of GLI1 protein (PMID 37301138)
- [cadmium sulfate co-treated with cobaltous chloride co-treated with lead chloride] results in increased expression of GM2A mRNA (PMID 18654764)
- [cadmium sulfate co-treated with cobaltous chloride co-treated with lead chloride] results in increased expression of GNA13 mRNA (PMID 18654764)
- [cadmium sulfate co-treated with cobaltous chloride co-treated with lead chloride] results in increased expression of GPNMB mRNA (PMID 18654764)
- [cadmium sulfate co-treated with cobaltous chloride co-treated with lead chloride] results in increased expression of GPX2 mRNA (PMID 18654764)
- [cobaltous chloride results in decreased abundance of Oxygen] which results in increased expression of GPX4 protein (PMID 38727079)
- KDM4A protein affects the reaction [[cobaltous chloride results in decreased abundance of Oxygen] which results in increased expression of GPX4 protein] (PMID 38727079)
- [lysophosphatidylethanolamine analog co-treated with cobaltous chloride] results in increased phosphorylation of GSK3B protein (PMID 25125499)
- zinc chloride inhibits the reaction [cobaltous chloride results in increased expression of GYS1 mRNA] (PMID 22202117)
- Acetylcysteine inhibits the reaction [cobaltous chloride promotes the reaction [nickel chloride results in increased phosphorylation of H2AX protein]] (PMID 22172632)
- Acetylcysteine inhibits the reaction [cobaltous chloride results in increased phosphorylation of H2AX protein] (PMID 22172632)
- Acetylcysteine inhibits the reaction [nickel chloride promotes the reaction [cobaltous chloride results in increased phosphorylation of H2AX protein]] (PMID 22172632)
- cobaltous chloride promotes the reaction [nickel chloride results in increased phosphorylation of H2AX protein] (PMID 22172632)
- nickel chloride promotes the reaction [cobaltous chloride results in increased phosphorylation of H2AX protein] (PMID 22172632)
- zinc chloride inhibits the reaction [cobaltous chloride results in increased expression of HCFC1R1 mRNA] (PMID 22202117)
- cobaltous chloride inhibits the reaction [HDAC1 protein binds to HIF1A promoter] (PMID 19714248)
- [cadmium sulfate co-treated with cobaltous chloride co-treated with lead chloride] results in increased expression of HEG1 mRNA (PMID 18654764)
- [cadmium sulfate co-treated with cobaltous chloride co-treated with lead chloride] affects the expression of HIC1 mRNA (PMID 18654764)
- 103D5R inhibits the reaction [cobaltous chloride results in increased expression of HIF1A protein] (PMID 15695405)
- 2-(2-amino-3-methoxyphenyl)-4H-1-benzopyran-4-one inhibits the reaction [cobaltous chloride results in increased activity of HIF1A protein] (PMID 19808899)
- 2-(2-amino-3-methoxyphenyl)-4H-1-benzopyran-4-one inhibits the reaction [cobaltous chloride results in increased expression of HIF1A protein] (PMID 17015263)
- 2-(4-morpholinyl)-8-phenyl-4H-1-benzopyran-4-one inhibits the reaction [cobaltous chloride results in increased activity of HIF1A protein] (PMID 17082639, 19808899)
- 2-(4-morpholinyl)-8-phenyl-4H-1-benzopyran-4-one inhibits the reaction [cobaltous chloride results in increased expression of HIF1A protein] (PMID 17015263, 17082639, 17307335)
- 2-Methoxyestradiol inhibits the reaction [cobaltous chloride results in increased expression of HIF1A protein] (PMID 28624453)
- 4-(4-cyanophenyl)-2-(2-cyclopentylidenehydrazinyl)thiazole inhibits the reaction [cobaltous chloride results in increased expression of and results in increased localization of HIF1A protein] (PMID 32638257)
- 6-hydroxy-2,5,7,8-tetramethylchroman-2-carboxylic acid inhibits the reaction [cobaltous chloride results in increased expression of HIF1A protein] (PMID 17015263)
- 8-bromocyclic GMP inhibits the reaction [cobaltous chloride results in increased expression of HIF1A mRNA] (PMID 29165873)
- 8-bromocyclic GMP inhibits the reaction [cobaltous chloride results in increased expression of HIF1A protein] (PMID 29165873)
- Acetylcysteine inhibits the reaction [cobaltous chloride results in increased expression of HIF1A protein] (PMID 11886167, 13679210, 17015263)
- AG 1879 inhibits the reaction [[cobaltous chloride results in increased activity of SRC protein] which results in increased expression of HIF1A protein] (PMID 15735682)
- Amino Acids inhibits the reaction [cobaltous chloride results in increased expression of HIF1A protein] (PMID 21036805)
- [andrographolide co-treated with cobaltous chloride] results in increased hydroxylation of HIF1A protein (PMID 27297870)
- andrographolide inhibits the reaction [cobaltous chloride results in increased expression of HIF1A mRNA] (PMID 27297870, 29165873)
- andrographolide inhibits the reaction [cobaltous chloride results in increased expression of HIF1A protein] (PMID 29165873)
- Arsenic Trioxide promotes the reaction [cobaltous chloride results in increased expression of HIF1A protein] (PMID 16330433)
- Benzo(a)pyrene inhibits the reaction [cobaltous chloride affects the localization of HIF1A protein] (PMID 26350169)
- benzyloxycarbonylleucyl-leucyl-leucine aldehyde inhibits the reaction [scutellarin inhibits the reaction [[cobaltous chloride co-treated with Glucose] results in increased expression of HIF1A protein]] (PMID 25192544)
- Bilirubin inhibits the reaction [cobaltous chloride results in increased expression of HIF1A mRNA] (PMID 27297870)
- Bilirubin inhibits the reaction [cobaltous chloride results in increased expression of HIF1A protein] (PMID 27297870)
- Cadmium Chloride inhibits the reaction [cobaltous chloride results in increased activity of HIF1A protein] (PMID 11090055)
- Cisplatin inhibits the reaction [cobaltous chloride results in increased activity of HIF1A protein] (PMID 11090055)
- clerodermic acid inhibits the reaction [cobaltous chloride results in increased expression of HIF1A mRNA] (PMID 29960020)
- [cobaltous chloride co-treated with Glucose] results in increased expression of and results in decreased ubiquitination of HIF1A protein (PMID 25192544)
- [cobaltous chloride co-treated with Valproic Acid co-treated with Colforsin] results in increased expression of HIF1A protein (PMID 38296531)
- [cobaltous chloride co-treated with VEGFA protein] results in increased expression of HIF1A protein (PMID 16499871)
- cobaltous chloride inhibits the reaction [Doxorubicin promotes the reaction [HIPK2 protein binds to HIF1A promoter]] (PMID 19714248)
- cobaltous chloride inhibits the reaction [HIPK2 protein binds to HIF1A promoter] (PMID 19714248)
- cobaltous chloride promotes the reaction [HIF1A protein binds to HSP90AB1 protein] (PMID 29355601)
- cobaltous chloride promotes the reaction [HIF1A protein binds to MME gene] (PMID 23138928)
- cobaltous chloride promotes the reaction [HIF1A protein binds to VEGFA gene] (PMID 23138928)
- cobaltous chloride promotes the reaction [TP53 protein mutant form binds to HIF1A protein] (PMID 30381462)
- [cobaltous chloride results in decreased abundance of Oxygen] which results in increased expression of HIF1A mRNA (PMID 22269387, 23326410)
- [cobaltous chloride results in decreased abundance of Oxygen] which results in increased expression of HIF1A protein (PMID 22269387)
- cobaltous chloride results in decreased degradation of and results in increased activity of HIF1A protein (PMID 19128456)
- [cobaltous chloride results in increased abundance of Cobalt] which results in increased expression of and results in decreased hydroxylation of HIF1A protein (PMID 35504338)
- [cobaltous chloride results in increased activity of SRC protein] promotes the reaction [[HIF1A protein binds to STAT3 protein modified form] which binds to VEGFA promoter] (PMID 15735682)
- [cobaltous chloride results in increased activity of SRC protein] which results in increased expression of HIF1A protein (PMID 15735682)
- cobaltous chloride results in increased expression of and affects the localization of HIF1A protein (PMID 26174737, 26350169)
- cobaltous chloride results in increased expression of and results in increased activity of HIF1A protein (PMID 19808899)
- cobaltous chloride results in increased expression of and results in increased localization of HIF1A protein (PMID 32638257)
- cobaltous chloride results in increased expression of and results in increased secretion of HIF1A protein (PMID 22652775)
- [Cycloheximide co-treated with cobaltous chloride] results in decreased expression of HIF1A protein (PMID 22537771)
- Cycloheximide inhibits the reaction [[cobaltous chloride co-treated with Glucose] results in increased expression of HIF1A protein] (PMID 25192544)
- [Cyclosporine co-treated with cobaltous chloride] results in increased expression of HIF1A protein (PMID 22343435)
- Cyclosporine inhibits the reaction [cobaltous chloride results in increased activity of HIF1A protein] (PMID 16682453)
- dihydrotanshinone I inhibits the reaction [cobaltous chloride results in increased expression of HIF1A protein] (PMID 26282490)
- epoxomicin inhibits the reaction [scutellarin inhibits the reaction [[cobaltous chloride co-treated with Glucose] results in increased expression of HIF1A protein]] (PMID 25192544)
- Flavanones inhibits the reaction [cobaltous chloride results in increased expression of HIF1A protein] (PMID 25446852)
- Folic Acid inhibits the reaction [cobaltous chloride results in increased expression of HIF1A protein] (PMID 28624453)
- geldanamycin inhibits the reaction [cobaltous chloride results in increased expression of HIF1A protein] (PMID 12811834)
- [Gentamicins co-treated with cobaltous chloride] results in increased expression of HIF1A protein (PMID 23145036)
- Glutathione Disulfide analog promotes the reaction [cobaltous chloride results in increased activity of HIF1A protein] (PMID 19374849)
- HIF1A mutant form inhibits the reaction [cobaltous chloride results in increased expression of IGF2 mRNA] (PMID 25100165)
- HIF1A protein affects the reaction [cobaltous chloride results in decreased expression of S100A1 protein] (PMID 24244340)
- HIF1A protein affects the reaction [cobaltous chloride results in increased expression of HIF1A protein] (PMID 17307335)
- HIF1A protein affects the reaction [cobaltous chloride results in increased expression of VEGFA mRNA] (PMID 17307335)
- HIF1A protein promotes the reaction [cobaltous chloride results in decreased expression of MME mRNA] (PMID 23138928)
- HIF1A protein promotes the reaction [cobaltous chloride results in decreased expression of MME protein] (PMID 23138928)
- HIF1A protein results in increased susceptibility to cobaltous chloride (PMID 23065176, 25805230)
- [HIF1A protein results in increased susceptibility to cobaltous chloride] which results in increased expression of NANOG mRNA (PMID 25805230)
- [HIF1A protein results in increased susceptibility to cobaltous chloride] which results in increased expression of POU5F1 mRNA (PMID 25805230)
- [HIF1A protein results in increased susceptibility to cobaltous chloride] which results in increased expression of PROM1 mRNA (PMID 25805230)
- [HIF1A protein results in increased susceptibility to cobaltous chloride] which results in increased expression of SOX2 mRNA (PMID 25805230)
- HIPK2 protein inhibits the reaction [cobaltous chloride results in decreased degradation of and results in increased activity of HIF1A protein] (PMID 19128456)
- HMOX1 protein affects the reaction [andrographolide inhibits the reaction [cobaltous chloride results in increased expression of HIF1A mRNA]] (PMID 27297870)
- IGF1 protein promotes the reaction [cobaltous chloride results in increased expression of HIF1A protein] (PMID 16499871)
- Indican inhibits the reaction [cobaltous chloride affects the localization of HIF1A protein] (PMID 21863063)
- L-4F peptide inhibits the reaction [cobaltous chloride results in increased expression of HIF1A protein] (PMID 22537771)
- L-4F peptide promotes the reaction [[Cycloheximide co-treated with cobaltous chloride] results in decreased expression of HIF1A protein] (PMID 22537771)
- Mercuric Chloride inhibits the reaction [cobaltous chloride results in increased activity of HIF1A protein] (PMID 11090055)
- MG 262 inhibits the reaction [scutellarin inhibits the reaction [[cobaltous chloride co-treated with Glucose] results in increased expression of HIF1A protein]] (PMID 25192544)
- Mn(III) 5,10,15,20-tetrakis(N-methylpyridinium-2-yl)porphyrin inhibits the reaction [cobaltous chloride results in increased expression of HIF1A protein] (PMID 21036805)
- NAT10 affects the reaction [cobaltous chloride results in increased expression of HIF1A protein] (PMID 32638257)
- NFE2L2 protein affects the reaction [andrographolide inhibits the reaction [cobaltous chloride results in increased expression of HIF1A mRNA]] (PMID 27297870)
- NG-Nitroarginine Methyl Ester inhibits the reaction [Folic Acid inhibits the reaction [cobaltous chloride results in increased expression of HIF1A protein]] (PMID 28624453)
- Nitroprusside inhibits the reaction [cobaltous chloride results in increased expression of HIF1A protein] (PMID 28624453)
- PDK4 protein affects the reaction [cobaltous chloride results in increased expression of HIF1A protein] (PMID 25630799)
- peoniflorin inhibits the reaction [[cobaltous chloride results in decreased abundance of Oxygen] which results in increased expression of HIF1A mRNA] (PMID 22269387)
- peoniflorin inhibits the reaction [[cobaltous chloride results in decreased abundance of Oxygen] which results in increased expression of HIF1A protein] (PMID 22269387)
- peptide 5F inhibits the reaction [cobaltous chloride results in increased expression of HIF1A protein] (PMID 22537771)
- plastochromanol 8 inhibits the reaction [cobaltous chloride results in increased expression of HIF1A protein] (PMID 20452389)
- [pralsetinib co-treated with cobaltous chloride] results in decreased expression of HIF1A protein (PMID 37301138)
- PTEN protein inhibits the reaction [cobaltous chloride results in increased activity of HIF1A protein] (PMID 19808899)
- PTGES protein promotes the reaction [cobaltous chloride results in increased expression of HIF1A mRNA] (PMID 20042640)
- R 59949 inhibits the reaction [cobaltous chloride results in increased activity of HIF1A protein] (PMID 17082639)
- R 59949 inhibits the reaction [cobaltous chloride results in increased expression of HIF1A protein] (PMID 17082639)
- Reactive Oxygen Species affects the reaction [cobaltous chloride results in increased expression of HIF1A protein] (PMID 17015263)
- Resveratrol inhibits the reaction [cobaltous chloride results in increased expression of HIF1A protein] (PMID 25815440, 26174951)
- rhein inhibits the reaction [cobaltous chloride results in increased expression of HIF1A protein] (PMID 21457705)
- romidepsin inhibits the reaction [cobaltous chloride results in increased expression of HIF1A protein] (PMID 21295294)
- sauchinone inhibits the reaction [cobaltous chloride results in increased expression of HIF1A protein] (PMID 25451574, 27871897)
- SB 203580 inhibits the reaction [cobaltous chloride results in increased activity of HIF1A protein] (PMID 17082639)
- SB 203580 inhibits the reaction [cobaltous chloride results in increased expression of HIF1A mRNA] (PMID 27297870)
- SB 203580 inhibits the reaction [cobaltous chloride results in increased expression of HIF1A protein] (PMID 17082639, 27297870)
- scutellarin inhibits the reaction [[cobaltous chloride co-treated with Glucose co-treated with Cycloheximide] results in decreased expression of HIF1A protein] (PMID 25192544)
- scutellarin inhibits the reaction [[cobaltous chloride co-treated with Glucose] results in increased expression of and results in decreased ubiquitination of HIF1A protein] (PMID 25192544)
- scutellarin promotes the reaction [Cycloheximide inhibits the reaction [[cobaltous chloride co-treated with Glucose] results in increased expression of HIF1A protein]] (PMID 25192544)
- SIRT1 protein promotes the reaction [Resveratrol inhibits the reaction [cobaltous chloride results in increased expression of HIF1A protein]] (PMID 26174951)
- tetraethylenepentamine inhibits the reaction [cobaltous chloride results in increased activity of HIF1A protein] (PMID 26174737)
- tetraethylenepentamine inhibits the reaction [cobaltous chloride results in increased expression of and affects the localization of HIF1A protein] (PMID 26174737)
- TP53 gene mutant form promotes the reaction [cobaltous chloride results in increased expression of HIF1A protein] (PMID 16527254)
- tricarbonyldichlororuthenium (II) dimer inhibits the reaction [cobaltous chloride results in increased expression of HIF1A mRNA] (PMID 27297870, 29165873)
- tricarbonyldichlororuthenium (II) dimer inhibits the reaction [cobaltous chloride results in increased expression of HIF1A protein] (PMID 27297870, 29165873)
- U 0126 inhibits the reaction [cobaltous chloride results in increased expression of HIF1A protein] (PMID 20452389)
- Vanadates inhibits the reaction [andrographolide inhibits the reaction [cobaltous chloride results in increased expression of HIF1A mRNA]] (PMID 29165873)
- Vanadates inhibits the reaction [andrographolide inhibits the reaction [cobaltous chloride results in increased expression of HIF1A protein]] (PMID 29165873)
- [Wortmannin co-treated with U 0126] inhibits the reaction [IGF1 protein promotes the reaction [cobaltous chloride results in increased expression of HIF1A protein]] (PMID 16499871)
- Wortmannin inhibits the reaction [cobaltous chloride results in increased expression of HIF1A protein] (PMID 13679210)
- zinc chloride inhibits the reaction [cobaltous chloride inhibits the reaction [Doxorubicin promotes the reaction [HIPK2 protein binds to HIF1A promoter]]] (PMID 19714248)
- zinc chloride inhibits the reaction [cobaltous chloride results in increased expression of HIF1A protein] (PMID 19714248)
- ZM323881 inhibits the reaction [[cobaltous chloride co-treated with VEGFA protein] results in increased expression of HIF1A protein] (PMID 16499871)
- tetraethylenepentamine inhibits the reaction [cobaltous chloride results in decreased expression of HIF1AN protein] (PMID 26174737)
- zinc chloride inhibits the reaction [cobaltous chloride results in increased expression of HILPDA mRNA] (PMID 22202117)
- benzyloxycarbonylleucyl-leucyl-leucine aldehyde inhibits the reaction [cobaltous chloride results in decreased expression of HIPK2 protein] (PMID 19714248)
- cobaltous chloride inhibits the reaction [HIPK2 protein promotes the reaction [Doxorubicin results in increased phosphorylation of and results in increased activity of TP53 protein]] (PMID 19714248)
- HIPK2 protein inhibits the reaction [cobaltous chloride results in decreased susceptibility to Doxorubicin] (PMID 19128456)
- MDM2 protein promotes the reaction [cobaltous chloride inhibits the reaction [HIPK2 protein promotes the reaction [Doxorubicin results in increased phosphorylation of and results in increased activity of TP53 protein]]] (PMID 19714248)
- zinc chloride inhibits the reaction [cobaltous chloride results in decreased expression of HIPK2 protein] (PMID 19714248)
- cobaltous chloride inhibits the reaction [Valproic Acid inhibits the reaction [Colforsin results in increased expression of HK2 mRNA]] (PMID 38296531)
- zinc chloride inhibits the reaction [cobaltous chloride results in increased expression of HK2 mRNA] (PMID 22202117)
- [cadmium sulfate co-treated with cobaltous chloride co-treated with lead chloride] results in increased expression of HMGCR mRNA (PMID 18654764)
- [cadmium sulfate co-treated with cobaltous chloride co-treated with lead chloride] results in increased expression of HMGCS1 mRNA (PMID 18654764)
- cobaltous chloride results in increased expression of and results in increased activity of HMOX1 protein (PMID 18178725)
- cobaltous chloride results in increased stability of and results in increased expression of HMOX1 mRNA (PMID 10814519)
- KEAP1 protein promotes the reaction [cobaltous chloride results in increased expression of HMOX1 mRNA] (PMID 29966676)
- NFE2L2 protein promotes the reaction [cobaltous chloride results in increased expression of HMOX1 mRNA] (PMID 29966676)
- zinc chloride inhibits the reaction [cobaltous chloride results in increased expression of HMOX1 mRNA] (PMID 22202117)
- [cadmium sulfate co-treated with cobaltous chloride co-treated with lead chloride] results in decreased expression of HNRNPD mRNA (PMID 18654764)
- cobaltous chloride results in increased expression of and results in increased activity of HPSE protein (PMID 22956610)
- phosphomannopentaose sulfate inhibits the reaction [cobaltous chloride results in increased activity of HPSE protein] (PMID 22956610)
- [cobaltous chloride co-treated with Ionomycin co-treated with Tetradecanoylphorbol Acetate] results in decreased expression of IFNG mRNA (PMID 29594315)
- [cobaltous chloride co-treated with IGF1 protein] results in increased secretion of VEGFA protein (PMID 16499871)
- Cyclosporine inhibits the reaction [cobaltous chloride results in increased secretion of IGFBP3 protein] (PMID 16682453)
- [cadmium sulfate co-treated with cobaltous chloride co-treated with lead chloride] results in decreased expression of IL13RA2 mRNA (PMID 18654764)
- zinc chloride inhibits the reaction [cobaltous chloride results in decreased expression of IL18R1 mRNA] (PMID 22202117)
- Acetylcysteine inhibits the reaction [cobaltous chloride results in increased secretion of IL1B protein] (PMID 21779360)
